Possible Homo sapiens genes, matched automatically to the figure's text: LBP, TLR4, CD14, MYD88, TRAF6, EGR1

Caption: Toll-like receptor-4 (TLR-4) signaling via MyD-88-dependent pathways. Chronic ethanol exposure increases lipopolysaccharide (LPS) in the circulation, and initiates a signaling cascade via TLR-4 on the surface of Kupffer cells. This signaling pathway activates mitogen-activated protein kinases (MAPKs), p38, c-Jun N-terminal kinase (JNK), and extracellular signal-regulated kinases 1 and 2 (ERK1/2), resulting in increased tumor necrosis factor (TNF)-α expression and stability.
Paper: Redox Signaling and the Innate Immune System in Alcoholic Liver Disease. Jessica I. Cohen, et al. Antioxid Redox Signal. 2011 Jul 15;15(2):523-534. PMC3118704, FIG. 3
Pathway figure: Toll-like receptor-4 (TLR-4) signaling via MyD-88-dependent pathways
